Text mining of the figure suggests these Homo sapiens genes: CTNNB1, RHOC, RHOA, PAK6, CDC42, GLI1, IQGAP3, MMS19, NANOG, RAD17, RAD50, MRE11, ATM, ATR

Caption: Multifaceted roles of IQGAP3 in cellular processes. Schematic overview illustrating IQGAP3 as a central scaffold regulating early embryonic development, stem cell maintenance, cell proliferation, neuronal development, DNA repair, cell morphology and migration, and auditory system development. IQGAP3 integrates multiple signaling pathways, including RAS–ERK, GLI1-mediated transcription, Rho GTPase–dependent cytoskeletal dynamics, and DNA damage response machinery, thereby coordinating proliferation, differentiation, migration, and genome stability across developmental and cellular contexts. Each sector highlights the role of IQGAP3 in that particular biological process. (Created in https://BioRender.com)
Paper: IQGAP3, the overlooked oncogenic twin of IQGAP1: mapping its interactome and functional roles across cellular signaling and cancer. Samudrajit Basu, et al. Cell Commun Signal. 2026;24(NA). PMC13273963, F2
Pathway figure: Multifaceted roles of IQGAP3 in cellular processes
